Pathway: Xenobiotic degradation
Organism: Rhodococcus opacus (Nocardia opaca)

Class: Xenobiotic degradation

Member: 4-nitrophenol 4-monooxygenase/4-nitrocatechol 2-monooxygenase, oxygenase component, gene npcA, UniProt Q6F4M8, EC 1.14.13.166, 1.14.13.29
  4-nitrophenol + NADH + O2 + H(+) = 4-nitrocatechol + NAD(+) + H2O [RHEA:12568] PMID:9647818
  4-nitrocatechol + NADPH + O2 = 2-hydroxy-1,4-benzoquinone + nitrite + NADP(+) + H2O [RHEA:34307] PMID:9647818
  4-nitrocatechol + NADH + O2 = 2-hydroxy-1,4-benzoquinone + nitrite + NAD(+) + H2O [RHEA:34311] PMID:9647818
  Cofactors: FAD
  Regulation: Inhibited by methimazole.
Member: 4-nitrophenol 4-monooxygenase/4-nitrocatechol 2-monooxygenase, reductase component, gene npcB, UniProt Q6F4M9, EC 1.14.13.166, 1.14.13.29
  4-nitrophenol + NADH + O2 + H(+) = 4-nitrocatechol + NAD(+) + H2O [RHEA:12568] PMID:9647818
  4-nitrocatechol + NADPH + O2 = 2-hydroxy-1,4-benzoquinone + nitrite + NADP(+) + H2O [RHEA:34307] PMID:9647818
  4-nitrocatechol + NADH + O2 = 2-hydroxy-1,4-benzoquinone + nitrite + NAD(+) + H2O [RHEA:34311] PMID:9647818
  Regulation: Inhibited by methimazole.
  Function: Involved in the degradation of para-nitrophenol (4-NP). Catalyzes both the initial hydroxylation of 4-NP to produce 4-nitrocatechol (4-NCA) and the subsequent oxidative release of the nitro group from 4-NCA to produce 2-hydroxy-1,4-benzoquinone. It can also use 4-nitroresorcinol as substrate with a rate of nitrite release similar to that observed with the two physiological substrates, 4-PN and 4-NCA.
Member: Hydroxyquinol 1,2-dioxygenase, gene npcC, UniProt Q6F4M7, EC 1.13.11.37
  benzene-1,2,4-triol + O2 = maleylacetate + 2 H(+) [RHEA:35595]
  Cofactors: Fe(3+)
  Function: Involved in the degradation of para-nitrophenol (4-NP). Catalyzes the conversion of hydroxyquinol to malelylacetate.
